iCHOv1: LINOLEATE METABOLISM
Organism: Cricetulus griseus
14 reactions and 6 genes.

1. Microsomal Epoxide Hydrolase (RE3258C)
   12(13)-EpOME + H2O ⇌ 12,13-hydroxyoctadec-9(Z)-enoate  (cytosol)
   Genes: Ephx2

2. RE3258 (RE3258R)
   12(13)-EpOME + H2O ⇌ 12,13-hydroxyoctadec-9(Z)-enoate  (endoplasmic reticulum)
   Genes: LOC100758590

3. RE3260 (RE3260R)
   12,13-hydroxyoctadec-9(Z)-enoate + UDP-D-glucuronate → 12-hydroxy-13-O-D-glucuronoside-octadec-9Z-enoate + H+ + UDP  (endoplasmic reticulum)
   Genes: LOC100751325 or LOC100763430 or LOC103163585 or LOC100751798

4. RE3264 (RE3264R)
   12,13-hydroxyoctadec-9(Z)-enoate + UDP-D-glucuronate → 12-O-D-glucuronoside-13-hydroxyoctadec-9Z-enoate + H+ + UDP  (endoplasmic reticulum)
   Genes: LOC100751325 or LOC100763430 or LOC103163585 or LOC100751798

5. Microsomal Epoxide Hydrolase (RE3259C), EC 3.3.2.-
   9(10)-EpOME + H2O ⇌ 9,10-hydroxyoctadec-12(Z)-enoate  (cytosol)
   Genes: Ephx2

6. RE3259 (RE3259R), EC 3.3.2.-
   9(10)-EpOME + H2O ⇌ 9,10-hydroxyoctadec-12(Z)-enoate  (endoplasmic reticulum)
   Genes: LOC100758590

7. RE3261 (RE3261R)
   9,10-hydroxyoctadec-12(Z)-enoate + UDP-D-glucuronate → 9-hydroxy-10-O-D-glucuronoside-12Z-octadecenoate + H+ + UDP  (endoplasmic reticulum)
   Genes: LOC100751325 or LOC100763430 or LOC103163585 or LOC100751798

8. RE3265 (RE3265R)
   9,10-hydroxyoctadec-12(Z)-enoate + UDP-D-glucuronate → 10-hydroxy-octadec-12Z-enoate-9-beta-D-glucuronide + H+ + UDP  (endoplasmic reticulum)
   Genes: LOC100751325 or LOC100763430 or LOC103163585 or LOC100751798

9. RE3409 (RE3409C), EC 1.13.11.45
   Linoleic acid (all cis C18:2) n-6 + O2 → 11-HpODE  (cytosol)

10. RE3411 (RE3411C)
   13(S)-HPODE(1-) + H2O ⇌ Nonanoate + 4-hydroperoxy-2-nonenal  (cytosol)

11. RE2346 (RE2346C)
   4-hydroperoxy-2-nonenal ⇌ 4-oxo-2-nonenal + H2O  (cytosol)

12. RE3420 (RE3420C)
   1-hydroperoxy-8-carboxyoctyl 3,4-epoxynon-(2E)-enyl ether ⇌ Azelaic acid; nonanedioic acid + 4-oxo-2-nonenal + 3 H+  (cytosol)

13. RE3417 (RE3417C)
   1-hydroperoxy-8-carboxyoctyl 3,4-epoxynon-(2E)-enyl ether ⇌ Azelaic acid; nonanedioic acid + 3,4-epoxynonanal + H+  (cytosol)

14. RE3413 (RE3413C)
   4-hydroxy-2-nonenal ⇌ 3,4-epoxynonanal  (cytosol)

Genes: Ephx2, LOC100758590, LOC100751325, LOC100763430, LOC103163585, LOC100751798